EC 4.2.1.95: kievitone hydratase

Class: Lyases (EC 4.-.-.-) > Carbon-oxygen lyases (EC 4.2.-.-) > Hydro-lyases (EC 4.2.1.-)
Reaction catalysed:
- kievitone hydrate = kievitone + H2O
Rhea reactions: kievitone hydrate = kievitone + H2O (RHEA:23604)
Comments:
- The enzyme from Fusarium sp. hydrates the methylbutenyl side chain of the isoflavonoid phytoalexins, thus reducing their toxicity.

Swiss-Prot proteins (1 in 1 organisms):
- Fusarium solani subsp. phaseoli (Nectria haematococca): khs (Q00870)
